MNXR118052: 11-cis-3-hydroxyretinol dehydrogenase

Reaction: NADP(+) + an 11-cis-3-hydroxyretinol-[retinoid-binding protein] = NADPH + an 11-cis-3-hydroxyretinal-[retinoid-binding protein]
Not balanced or not checked.
Compounds:
- NADP(+) (MNXM5; chebi:58349), C21H25N7O17P3, charge -3, SMILES NC(=O)C1=CC=C[N+]([C@@H]2O[C@H](COP(=O)([O-])OP(=O)([O-])OC[C@H]3O[C@@H](N4C=NC5=C4N=CN=C5N)[C@H](OP(=O)([O-])[O-])[C@@H]3O)[C@@H](O)[C@H]2O)=C1
- an 11-cis-3-hydroxyretinol-[retinoid-binding protein] (MNXM97446; metacycM:11-cis-3-hydroxyretinol-RBPs), C20H30O2*, charge 0, SMILES [*]~OC/C=C(C)/C=C\C=C(C)\C=C\C1=C(C)CC(O)CC1(C)C
- NADPH (MNXM738702; chebi:57783), C21H26N7O17P3, charge -4, SMILES NC(=O)C1=CN([C@@H]2O[C@H](COP(=O)([O-])OP(=O)([O-])OC[C@H]3O[C@@H](N4C=NC5=C4N=CN=C5N)[C@H](OP(=O)([O-])[O-])[C@@H]3O)[C@@H](O)[C@H]2O)C=CC1
- an 11-cis-3-hydroxyretinal-[retinoid-binding protein] (MNXM97445; metacycM:11-cis-3-hydroxyretinal-RBPs), C20H28O2*, charge 0, SMILES [*]~O=C/C=C(C)/C=C\C=C(C)\C=C\C1=C(C)CC(O)CC1(C)C
EC numbers: 1.1.1; 1.1.1.-

The same reaction in each source database:
- MetaCyc RXN-13369: an 11-cis-3-hydroxyretinol-[retinoid-binding protein] + NADP+ => an 11-cis-3-hydroxyretinal-[retinoid-binding protein] + NADPH + H+
- ModelSEED rxn23626 (11-cis-3-hydroxyretinol dehydrogenase; RXN-13369.c): NADP + 11-cis-3-hydroxyretinol-RBPs = NADPH + H+ + 11-cis-3-hydroxyretinal-RBPs
